Understanding Bile Acid Signaling in Diabetes: From Pathophysiology to Therapeutic Targets
Understanding Bile Acid Signaling in Diabetes: From Pathophysiology to Therapeutic Targets. Jessica M. Ferrell, et al. Diabetes Metab J. 2019 Jun;43(3):257-272. PMC6581552, Fig. 2

. Bile acid synthesis, enterohepatic circulation of bile acids, and bile acid transport. In human hepatocytes, cholesterol 7α-hydroxylase (CYP7A1) catalyzes the first and rate-limiting step in the classic pathway of bile acid synthesis in which cholic acid (CA) and chenodeoxycholic acid (CDCA) are synthesized from cholesterol. Sterol 12α-hydroxylase (CYP8B1) is required for synthesis of CA, and without this enzyme CDCA is synthesized. The alternative pathway is initiated by sterol 27-hydroxylase (CYP27A1), which catalyzes steroid side-chain oxidation, followed by oxysterol 7α-hydroxylase (CYP7B1), which synthesizes the oxidized sterols that form CA and CDCA in hepatocytes. CYP7A1 is liver-specific, while CYP27A1 and CYP7B1 are expressed in extrahepatic tissues and macrophages. Bile acids are conjugated to the amino acids taurine (T) or glycine (G) for secretion into bile via bile salt export pump (BSEP). Bile acids are reabsorbed in the ileum via apical sodium-dependent bile acid transporter (ASBT) in enterocytes, where gut bacterial bile salt hydrolase (BSH) de-conjugates bile acids and 7α-dehydroxylase removes a hydroxyl group to form the secondary bile acids, deoxycholic acid (DCA) and lithocholic acid (LCA) from CA and CDCA, respectively. Bile acids are effluxed to portal blood via organic solute transporter α and β (OSTα/OSTβ) dimers and are transported to hepatocytes via Na2+-dependent taurocholate co-transporting peptide (NTCP) where they inhibit bile acid synthesis. Bile acids activate hepatic farnesoid X receptor (FXR) to induce small heterodimer partner (SHP), which inhibits CYP7A1 and CYP8B1 gene transcription. In enterocytes, bile acid activation of FXR induces fibroblast growth factor 19 (FGF19). FGF19 is transported to hepatocytes to activate FGF receptor 4 (FGFR4)/β-Klotho complex, which activates EKR1/2 signaling to inhibit CYP7A1 gene transcription. Bile acids activate Takeda G protein-coupled receptor 5 (TGR5) in intestinal L-cells, leading to secretion of glucagon-like peptide-1 (GLP-1), which stimulates insulin secretion from β-cells. In adipose tissue, activation of TGR5 stimulates cAMP/cAMP response element binding protein (CREBP) to induce thyroid hormone deiodinase type 2 (DIO2), which converts thyroxine (T4) to triiodothyronine (T3) and stimulates energy metabolism. ERK1/2, extracellular regulated kinase 1 and 2; PPARα, peroxisome proliferator-activated receptor α; GCA, glycocholic acid; GCDCA, glycochenodeoxycholic acid; TCA, taurocholic acid; TCDCA, taurochenodeoxycholic acid.

Possible Homo sapiens genes, matched automatically to the figure's text: FGFR4, PPARA, CYP8B1, CYP7B1, CYP27A1, FGF21, FGF19, DIO2
